Organism: Klebsiella variicola (strain 342) (Klebsiella pneumoniae)

Member: o-succinylbenzoate synthase, gene menC (KPK_1490), UniProt B5XNX3, EC 4.2.1.113
  (1R,6R)-6-hydroxy-2-succinyl-cyclohexa-2,4-diene-1-carboxylate = 2-succinylbenzoate + H2O [RHEA:10196]
  Cofactors: a divalent metal cation
  Evidence for the pathway: by sequence model
Member: 2-succinyl-5-enolpyruvyl-6-hydroxy-3-cyclohexene-1-carboxylate synthase, gene menD (KPK_1487), UniProt B5XNX0, EC 2.2.1.9
  isochorismate + 2-oxoglutarate + H(+) = 5-enolpyruvoyl-6-hydroxy-2-succinyl-cyclohex-3-ene-1-carboxylate + CO2 [RHEA:25593]
  Cofactors: Mg(2+), Mn(2+), thiamine diphosphate
  Evidence for the pathway: by sequence model
Member: 2-succinyl-6-hydroxy-2,4-cyclohexadiene-1-carboxylate synthase, gene menH (KPK_1488), UniProt B5XNX1, EC 4.2.99.20
  5-enolpyruvoyl-6-hydroxy-2-succinyl-cyclohex-3-ene-1-carboxylate = (1R,6R)-6-hydroxy-2-succinyl-cyclohexa-2,4-diene-1-carboxylate + pyruvate [RHEA:25597]
  Evidence for the pathway: by sequence model

Sub-pathway: menaquinol from 1,4-dihydroxy-2-naphthoate
Step 2 of 2: Ubiquinone/menaquinone biosynthesis C-methyltransferase UbiE, gene ubiE (KPK_5344), UniProt B5XYI1, EC 2.1.1.163, 2.1.1.201
  a 2-demethylmenaquinol + S-adenosyl-L-methionine = a menaquinol + S-adenosyl-L-homocysteine + H(+) [RHEA:42640]
  a 2-methoxy-6-(all-trans-polyprenyl)benzene-1,4-diol + S-adenosyl-L-methionine = a 5-methoxy-2-methyl-3-(all-trans-polyprenyl)benzene-1,4-diol + S-adenosyl-L-homocysteine + H(+) [RHEA:28286]
  Function: Methyltransferase required for the conversion of demethylmenaquinol (DMKH2) to menaquinol (MKH2) and the conversion of 2-polyprenyl-6-methoxy-1,4-benzoquinol (DDMQH2) to 2-polyprenyl-3-methyl-6-methoxy-1,4-benzoquinol (DMQH2).
  Evidence for the pathway: by sequence model

Pathway: menaquinone biosynthesis (quinol/quinone metabolism) in Klebsiella variicola (strain 342) (Klebsiella pneumoniae).
